# hsa-miR-4780

Organism: Mus musculus
Source: miRTarBase
Content: experimentally tested microRNA to target interactions; genes are those of the organism named

Weak evidence from HITS-CLIP聽, PMID 24038734 (1):
Timp3
